Curated chemical-gene interactions, Comparative Toxicogenomics Database
Organism: Gallus gallus

Effects on cell and tissue processes:
- [Thiram affects carbohydrate metabolic process] which results in decreased abundance of the compound, in Heart (PMID 36288636)

Compound: Xylitol (MeSH D014993)
